triacsin C
Homo sapiens, Comparative Toxicogenomics Database, MeSH C034613

Triacsin C results in decreased expression of mRNA:
- ABCD3, ADARB1, AQP3, BDNF, COL18A1, CTDSPL, DDX24, DHCR7, EBP, ERG28, FGFR3, GNPDA1, HACL2, HMGCR, HS2ST1, ID3, IDI1, IFT25, IGFBP7, ISL1, LSS, LUC7L3, NR2F1, NR4A2, NRTN, PDE4DIP, PDSS2, PRPF4, SKP2, SOX9, SPARC, SPAST, SRGAP2, TNS3, TOP2A, ZBED2 (PMID 16704987)

Triacsin C results in increased expression of mRNA:
- ARHGDIA, ATF3, DDIT4, EGR1, FOS, FOSL1, GCLC, GCLM, HMOX1, ITGA6, JUN, KLF5, MAFF, PHLDA1, PMAIP1, PSAT1, PTP4A1, RAPGEF2, SLC7A11, SNAI2, SQSTM1, STC2, TNFRSF12A, YWHAZ (PMID 16704987)

Triacsin C results in increased activity of protein:
- CASP3 (PMID 16704987)

Interactions in context:
- triacsin C inhibits the reaction [Fatty Acids results in increased degradation of ABCA1 protein] (PMID 16118212)
- triacsin C inhibits the reaction [Linoleic Acid inhibits the reaction [ABCA1 protein results in increased transport of Cholesterol]] (PMID 16118212)
- triacsin C inhibits the reaction [Linoleic Acid inhibits the reaction [ABCA1 protein results in increased transport of Phospholipids]] (PMID 16118212)
- triacsin C inhibits the reaction [Linoleic Acid results in increased degradation of ABCA1 protein] (PMID 16118212)
- triacsin C results in increased expression of and results in increased phosphorylation of JUN protein (PMID 16704987)
